Pathway: glycolysis
Organism: Streptococcus equi subsp. zooepidemicus (strain MGCS10565)

Class: Carbohydrate degradation

Sub-pathway: D-glyceraldehyde 3-phosphate and glycerone phosphate from D-glucose
Step 2 of 4: Glucose-6-phosphate isomerase, gene pgi (Sez_0203), UniProt B4U0D8, EC 5.3.1.9
  alpha-D-glucose 6-phosphate = beta-D-fructose 6-phosphate [RHEA:11816]
  Location: Cytoplasm
  Evidence for the pathway: by sequence model
Step 3 of 4: ATP-dependent 6-phosphofructokinase, gene pfkA (Sez_0881), UniProt B4U2M2, EC 2.7.1.11
  beta-D-fructose 6-phosphate + ATP = beta-D-fructose 1,6-bisphosphate + ADP + H(+) [RHEA:16109]
  Cofactors: Mg(2+)
  Regulation: Allosterically activated by ADP and other diphosphonucleosides, and allosterically inhibited by phosphoenolpyruvate.
  Location: Cytoplasm
  Evidence for the pathway: by sequence model

Sub-pathway: D-glyceraldehyde 3-phosphate from glycerone phosphate
Step 1 of 1: Triosephosphate isomerase, gene tpiA (Sez_1321), UniProt B4U3U0, EC 5.3.1.1
  D-glyceraldehyde 3-phosphate = dihydroxyacetone phosphate [RHEA:18585]
  Location: Cytoplasm
  Function: Involved in the gluconeogenesis. Catalyzes stereospecifically the conversion of dihydroxyacetone phosphate (DHAP) to D-glyceraldehyde-3-phosphate (G3P).
  Evidence for the pathway: by sequence model

Sub-pathway: pyruvate from D-glyceraldehyde 3-phosphate
Step 2 of 5: Phosphoglycerate kinase, gene pgk (Sez_0272), UniProt B4U0W3, EC 2.7.2.3
  (2R)-3-phosphoglycerate + ATP = (2R)-3-phospho-glyceroyl phosphate + ADP [RHEA:14801]
  Location: Cytoplasm
  Evidence for the pathway: by sequence model
Step 3 of 5: 2,3-bisphosphoglycerate-dependent phosphoglycerate mutase, gene gpmA (Sez_0635), UniProt B4U1Y5, EC 5.4.2.11
  (2R)-2-phosphoglycerate = (2R)-3-phosphoglycerate [RHEA:15901]
  Function: Catalyzes the interconversion of 2-phosphoglycerate and 3-phosphoglycerate.
  Evidence for the pathway: by sequence model
Step 4 of 5: Enolase, gene eno (Sez_0774), UniProt B4U2B8, EC 4.2.1.11
  (2R)-2-phosphoglycerate = phosphoenolpyruvate + H2O [RHEA:10164]
  Cofactors: Mg(2+)
  Location: Cytoplasm. Secreted. Cell surface
  Evidence for the pathway: by sequence model
